Pipeline for Nb production, including dry spore storage, inoculation of spores into medium to allow for spore germination and outgrowth, bacterial growth, and protein secretion and purification
Engineering Bacillus subtilis as a Versatile and Stable Platform for Production of Nanobodies. Mengdi Yang, et al. Appl Environ Microbiol. 2020 Apr;86(8):e02938-19. PMC7117931, FIG 2

A pipeline for Nb production, including dry spore storage, inoculation of spores into medium to allow for spore germination and outgrowth, bacterial growth, and protein secretion and purification. Vegetative cells of B. subtilis are transformed with plasmids that encode genes of interest (GOI), such as a particular Nb, and the Nb is fused with a cellulose binding domain (CBD) to allow for cellulose-based immobilization or with a 6×Histidine tag (His-tag) to enable metal affinity purification on a cobalt nitriloacetic acid (NTA) resin. The column-bound protein can then be used to purify the Nb’s antigen (e.g., small molecules), or the Nb can be eluted for use in antigen detection via conjugation of fluorescent dyes or radioisotope labeling. For long-term storage, B. subtilis is induced to form spores, and when the Nb is needed, the spores can be inoculated in culture medium to enable spore germination, outgrowth, and subsequent vegetative growth and then synthesis and secretion of the Nb via the Sec-dependent protein secretion pathway. amyQ, protein secretion signal peptide; groE, a strong promoter from the B. subtilis groE operon, which has been converted into an IPTG-inducible promoter by addition of the lac operator from E. coli.

Text mining of the figure suggests these Homo sapiens genes: OPN1MW, AKR1B10
